An enzyme

## Reaction
* squalene + [reduced NADPH---hemoprotein reductase] + O2 = (3S)-2,3-epoxy-2,3-dihydrosqualene + [oxidized NADPH---hemoprotein reductase] + H2O

## Reactions in KEGG
* Squalene + Oxygen + [Reduced NADPH---hemoprotein reductase] <=> (S)-2,3-Epoxysqualene + [Oxidized NADPH---hemoprotein reductase] + H2O (R02874)

## Substrates
* squalene; [reduced NADPH---hemoprotein reductase]; O2

## Products
* (3S)-2,3-epoxy-2,3-dihydrosqualene; [oxidized NADPH---hemoprotein reductase]; H2O

## Pathways
* Steroid biosynthesis (map00100)
* Sesquiterpenoid and triterpenoid biosynthesis (map00909)
* Metabolic pathways (map01100)
* Biosynthesis of secondary metabolites (map01110)

The enzyme described above: squalene monooxygenase
EC 1.14.14.17
Class: Oxidoreductases > Acting on paired donors, with incorporation or reduction of molecular oxygen > With reduced flavin or flavoprotein as one donor, and incorporation of one atom of oxygen into the other donor
Systematic name: squalene,NADPH---hemoprotein:oxygen oxidoreductase (2,3-epoxidizing)
Also called: squalene epoxidase; squalene-2,3-epoxide cyclase; squalene 2,3-oxidocyclase; squalene hydroxylase; squalene oxydocyclase; squalene-2,3-epoxidase

## Comment
* A flavoprotein (FAD). This enzyme, together with EC 5.4.99.7, lanosterol synthase, was formerly known as squalene oxidocyclase. The electron donor is EC 1.6.2.4, NADPH---hemoprotein reductase [5,7].

## Orthologs
* squalene monooxygenase (SQLE, ERG1, K00511): human SQLE; budding yeast ERG1; Arabidopsis XF1, SQE2, SQE3, SQP2, SQP1, SQE6

## History
* EC 1.14.14.17 created 1961 as EC 1.99.1.13, transferred 1965 to EC 1.14.1.3, part transferred 1972 to EC 1.14.99.7, transferred 2011 to EC 1.14.13.132, transferred 2015 to EC 1.14.14.17

## References
* Cory EJ et al. 2,3-oxidosqualene, an intermediate in the biological synthesis of sterols from squalene. J Am Chem Soc 88:4750-1 (1966) PMID:5918046
* TCHEN TT and BLOCH K. On the conversion of squalene to lanosterol in vitro. J Biol Chem 226:921-30 (1957) PMID:13438881
* Van Tamelen EE et al. Enzymic conversion of squalene 2,3-oxide to lanosterol and cholesterol. J Am Chem Soc 88:4752-4 (1966) PMID:5918048
* Yamamoto S and Bloch K. Studies on squalene epoxidase of rat liver. J Biol Chem 245:1670-4 (1970) PMID:5438357
* Ono T and Bloch K. Solubilization and partial characterization of rat liver squalene epoxidase. J Biol Chem 250:1571-9 (1975) PMID:234459
* Satoh T et al. Enzymatic properties of squalene epoxidase from Saccharomyces cerevisiae. Biol Pharm Bull 16:349-52 (1993) PMID:8358382
* Chugh A et al. Squalene epoxidase as hypocholesterolemic drug target revisited. Prog Lipid Res 42:37-50 (2003) PMID:12467639
* He F et al. Molecular cloning and characterization of the gene encoding squalene epoxidase in Panax notoginseng. DNA Seq 19:270-3 (2008) PMID:17852349
